Text mining of the figure suggests these Homo sapiens genes: MTOR, NF1, PTEN, PDK1, TSC1, TSC2, RHEB, CHD8, CTNNB1

Caption: Key signalling pathways implicated in macrocephalic ASD. The PI3K/AKT pathway is activated by receptor tyrosine kinases (RTKs), activating PI3K which converts PIP2 to PIP3. PTEN antagonises this by reversing the conversion. PIP3 leads to downstream activation of AKT, which then regulates the mTOR and Wnt/β-catenin pathways. RTKs also activate the RAS/MAPK pathway, ultimately leading to activation of ERK which also regulates mTOR. The canonical Wnt signalling pathway involves the binding of Wnt to the receptor Frizzled, resulting in inhibition of the β-catenin destruction complex, which includes GSK3, and hence Wnt binding activates β-catenin activity. All pathways play important downstream roles in cell functions such as proliferation, differentiation, and survival. Epigenetic modifiers also regulate transcription of these pathways, acting via DNA methyltransferases (DNMT), histone lysine methyltransferases (KMT), histone lysine demethyltransferases (KDM), and chromatin remodelers (e.g., CDH8)
Paper: Mechanisms of brain overgrowth in autism spectrum disorder with macrocephaly. Laura Currey, et al. Front Neurosci. 2025;19(NA). PMC12179084, F2
Pathway figure: Key signalling pathways implicated in macrocephalic ASD
